EC 4.1.1.48: indole-3-glycerol-phosphate synthase (BRENDA) (part 3 of 3)
Reaction: 1-(2-carboxyphenylamino)-1-deoxy-D-ribulose 5-phosphate = 1-C-(indol-3-yl)glycerol 3-phosphate + CO2 + H2O

Protein in Euglena gracilis: multifunctional enzyme with the activities of Ec 4.1.4.27, Ec 4.2.2.18, Ec 4.1.1.48 and Ec 4.2.1.20 [Hankins 1977]
Substrates and products in Euglena gracilis: 1-(2-Carboxyphenylamino)-1-deoxy-D-ribulose-5-phosphate -> 1-(3-Indolyl)glycerol-3-phosphate + CO2 + H2O [Hankins 1977]
Specific activity in Euglena gracilis: 1.8 µmol/min/mg [Hankins 1977]
Subunits in Euglena gracilis: dimer (2 * 155000, SDS-PAGE) [Hankins 1977]
Molecular weight in Euglena gracilis: 155000 Da (2 * 155000, SDS-PAGE) [Hankins 1977]; 325000 Da (bifunctional enzyme phosphoribosylanthranilate isomerase-indoleglycerol phosphate synthetase, gel filtration) [Hankins 1977]
Purification in Euglena gracilis: multifunctional enzyme with the activities of Ec 4.1.4.27, Ec 4.2.2.18, Ec 4.1.1.48 and Ec 4.2.1.20 [Hankins 1977]

Protein in Mycobacterium tuberculosis variant bovis BCG: trpC (A1KJ27) [Shen 2009]
Substrates and products in Mycobacterium tuberculosis variant bovis BCG: 1-(2-carboxyphenylamino)-1-deoxy-D-ribulose-5-phosphate + ? -> 1-C-(indol-3-yl)glycerol 3-phosphate + CO2 + H2O [Shen 2009]
Inhibitors (-) in Mycobacterium tuberculosis variant bovis BCG: ATB107 (1-azabicyclo[2.2.2]octan-3-one[4-(phenylamino)-6-(1-piperidinyl)-1,3,5-triazin-2-yl]hydrazone, 0.1 microg/ml minimum inhibitory concentration, potent competitive inhibitor of the substrate 1-(2-carboxyphenylamino)-1-deoxy-D-ribulose-5-phosphate) [Shen 2009]
Application in Mycobacterium tuberculosis variant bovis BCG: medicine (IGPS may be a potential target for the development of anti-tuberculosis drugs) [Shen 2009]
Names used in Mycobacterium tuberculosis variant bovis BCG: IGPS [Shen 2009]; indole-3-glycerol phosphate synthase [Shen 2009]; mIGPS [Shen 2009]

Protein in Salmonella enterica subsp. enterica serovar Typhimurium: bifunctional enzyme phosphoribosylanthranilate isomerase-indoleglycerol phosphate synthetase, Ec4.1.1.48/Ec5.3.1.24 [Reyers 1977, McQuade III 1970]
Natural substrates and products in Salmonella enterica subsp. enterica serovar Typhimurium: 1-(2-Carboxyphenylamino)-1-deoxy-D-ribulose-5-phosphate -> ? (enzyme is involved in tryptophan biosynthesis) [Reyers 1977]
Substrates and products in Salmonella enterica subsp. enterica serovar Typhimurium: 1-(2-Carboxyphenylamino)-1-deoxy-D-ribulose-5-phosphate -> 1-(3-Indolyl)glycerol-3-phosphate + CO2 + H2O [Reyers 1977, McQuade III 1970]
Specific activity in Salmonella enterica subsp. enterica serovar Typhimurium: 2.3 µmol/min/mg [McQuade III 1970]
Subunits in Salmonella enterica subsp. enterica serovar Typhimurium: monomer (1 * 45000, SDS-PAGE) [McQuade III 1970]
Molecular weight in Salmonella enterica subsp. enterica serovar Typhimurium: 45000 Da (1 * 45000, SDS-PAGE) [McQuade III 1970]

Protein in Neurospora crassa: studied in [Hulett 1975]
Substrates and products in Neurospora crassa: 1-(2-Carboxyphenylamino)-1-deoxy-D-ribulose-5-phosphate -> 1-(3-Indolyl)glycerol-3-phosphate + CO2 + H2O [Hulett 1975]
Subunits in Neurospora crassa: tetramer (2 * 94000 + 2 * 70000, anthranilate synthetase complex, one subunit is a trifunctional peptide which contains the catalytic sites for the phosphoribosylanthranilate isomerase and indoleglycerol phosphate synthetase reactions, and associates with the second subunit to form glutamine-dependent anthranilate synthetase, SDS-PAGE) [Hulett 1975]
Molecular weight in Neurospora crassa: 70000 Da (2 * 94000 + 2 * 70000, anthranilate synthetase complex, one subunit is a trifunctional peptide which contains the catalytic sites for the phosphoribosylanthranilate isomerase and indoleglycerol phosphate synthetase reactions, and associates with the second subunit to form glutamine-dependent anthranilate synthetase, SDS-PAGE) [Hulett 1975]; 94000 Da (2 * 94000 + 2 * 70000, anthranilate synthetase complex, one subunit is a trifunctional peptide which contains the catalytic sites for the phosphoribosylanthranilate isomerase and indoleglycerol phosphate synthetase reactions, and associates with the second subunit to form glutamine-dependent anthranilate synthetase, SDS-PAGE) [Hulett 1975]; 320000-340000 Da (anthranilate synthetase complex, gel filtration) [Hulett 1975]

Protein in Saccharomyces cerevisiae: strain X2180-1A wild-type, strain RH 375 (Ndr), RH 558 (Cdr) [Miozzari 1978]; studied in [Fantes 1976]
Natural substrates and products in Saccharomyces cerevisiae: 1-(2-Carboxyphenylamino)-1-deoxy-D-ribulose-5-phosphate -> ? (regulation of enzyme activity) [Miozzari 1978, Fantes 1976]; 1-(2-Carboxyphenylamino)-1-deoxy-D-ribulose-5-phosphate -> ? (enzyme is involved in tryptophan biosynthesis) [Miozzari 1978, Fantes 1976]
Substrates and products in Saccharomyces cerevisiae: 1-(2-Carboxyphenylamino)-1-deoxy-D-ribulose-5-phosphate -> 1-(3-Indolyl)glycerol-3-phosphate + CO2 + H2O [Miozzari 1978, Fantes 1976]

Protein in Pectobacterium carotovorum: bifunctional enzyme phosphoribosylanthranilate isomerase-indoleglycerol phosphate synthetase, Ec4.1.1.48/Ec5.3.1.24 [Reyers 1977, Largen 1975]
Natural substrates and products in Pectobacterium carotovorum: 1-(2-Carboxyphenylamino)-1-deoxy-D-ribulose-5-phosphate -> ? (enzyme is involved in tryptophan biosynthesis) [Reyers 1977]; 1-(2-Carboxyphenylamino)-1-deoxy-D-ribulose-5-phosphate -> ? [Largen 1975]
Substrates and products in Pectobacterium carotovorum: 1-(2-Carboxyphenylamino)-1-deoxy-D-ribulose-5-phosphate -> 1-(3-Indolyl)glycerol-3-phosphate + CO2 + H2O [Reyers 1977, Largen 1975]
Molecular weight in Pectobacterium carotovorum: 48000 Da (gel filtration) [Largen 1975]

Protein in Proteus vulgaris: bifunctional enzyme phosphoribosylanthranilate isomerase-indoleglycerol phosphate synthetase, Ec4.1.1.48/Ec5.3.1.24 [Reyers 1977, Largen 1975]
Natural substrates and products in Proteus vulgaris: 1-(2-Carboxyphenylamino)-1-deoxy-D-ribulose-5-phosphate -> ? (enzyme is involved in tryptophan biosynthesis) [Reyers 1977]; 1-(2-Carboxyphenylamino)-1-deoxy-D-ribulose-5-phosphate -> ? [Largen 1975]
Substrates and products in Proteus vulgaris: 1-(2-Carboxyphenylamino)-1-deoxy-D-ribulose-5-phosphate -> 1-(3-Indolyl)glycerol-3-phosphate + CO2 + H2O [Reyers 1977, Largen 1975]
Molecular weight in Proteus vulgaris: 53000 Da (gel filtration) [Largen 1975]

Protein in Aeromonas caviae / Enterobacter liquefaciens / Serratia rubidaea: bifunctional enzyme phosphoribosylanthranilate isomerase-indoleglycerol phosphate synthetase, Ec4.1.1.48/Ec5.3.1.24 [Largen 1975]
Natural substrates and products in Aeromonas caviae / Enterobacter liquefaciens / Serratia rubidaea: 1-(2-Carboxyphenylamino)-1-deoxy-D-ribulose-5-phosphate -> ? [Largen 1975]
Substrates and products in Aeromonas caviae / Enterobacter liquefaciens / Serratia rubidaea: 1-(2-Carboxyphenylamino)-1-deoxy-D-ribulose-5-phosphate -> 1-(3-Indolyl)glycerol-3-phosphate + CO2 + H2O [Largen 1975]
Molecular weight in Aeromonas caviae / Enterobacter liquefaciens / Serratia rubidaea: 45000 Da (gel filtration) [Largen 1975]

Protein in Citrobacter freundii / Enterobacter cloacae / Enterobacter cloacae subsp. dissolvens: bifunctional enzyme phosphoribosylanthranilate isomerase-indoleglycerol phosphate synthetase, Ec4.1.1.48/Ec5.3.1.24 [Largen 1975]
Natural substrates and products in Citrobacter freundii / Enterobacter cloacae / Enterobacter cloacae subsp. dissolvens: 1-(2-Carboxyphenylamino)-1-deoxy-D-ribulose-5-phosphate -> ? [Largen 1975]
Substrates and products in Citrobacter freundii / Enterobacter cloacae / Enterobacter cloacae subsp. dissolvens: 1-(2-Carboxyphenylamino)-1-deoxy-D-ribulose-5-phosphate -> 1-(3-Indolyl)glycerol-3-phosphate + CO2 + H2O [Largen 1975]
Molecular weight in Citrobacter freundii / Enterobacter cloacae / Enterobacter cloacae subsp. dissolvens: 47000 Da (gel filtration) [Largen 1975]

Protein in Hafnia alvei: bifunctional enzyme phosphoribosylanthranilate isomerase-indoleglycerol phosphate synthetase, Ec4.1.1.48/Ec5.3.1.24 [Largen 1975]
Natural substrates and products in Hafnia alvei: 1-(2-Carboxyphenylamino)-1-deoxy-D-ribulose-5-phosphate -> ? [Largen 1975]
Substrates and products in Hafnia alvei: 1-(2-Carboxyphenylamino)-1-deoxy-D-ribulose-5-phosphate -> 1-(3-Indolyl)glycerol-3-phosphate + CO2 + H2O [Largen 1975]
Molecular weight in Hafnia alvei: 48000 Da (gel filtration) [Largen 1975]

Protein in Morganella morganii: bifunctional enzyme phosphoribosylanthranilate isomerase-indoleglycerol phosphate synthetase, Ec4.1.1.48/Ec5.3.1.24 [Largen 1975]
Natural substrates and products in Morganella morganii: 1-(2-Carboxyphenylamino)-1-deoxy-D-ribulose-5-phosphate -> ? [Largen 1975]
Substrates and products in Morganella morganii: 1-(2-Carboxyphenylamino)-1-deoxy-D-ribulose-5-phosphate -> 1-(3-Indolyl)glycerol-3-phosphate + CO2 + H2O [Largen 1975]
Molecular weight in Morganella morganii: 53000 Da (gel filtration) [Largen 1975]

Protein in Mycobacterium tuberculosis H37Rv: studied in [Yang 2006]; trpC (P9WFX7) [Shen 2009]
Substrates and products in Mycobacterium tuberculosis H37Rv: 1-(2-Carboxyphenylamino)-1-deoxy-D-ribulose-5-phosphate -> 1-(3-Indolyl)glycerol-3-phosphate + CO2 + H2O [Yang 2006]; 1-(2-carboxyphenylamino)-1-deoxy-D-ribulose-5-phosphate + ? -> 1-C-(indol-3-yl)glycerol 3-phosphate + CO2 + H2O [Shen 2009]

Protein in Vitis vinifera x Vitis riparia / Vitis vinifera x Vitis vinifera: studied in [Battilana 2009]
Function in Vitis vinifera x Vitis riparia / Vitis vinifera x Vitis vinifera: physiological function (involved in aromatic amino acid metabolism) [Battilana 2009]
Names used in Vitis vinifera x Vitis riparia / Vitis vinifera x Vitis vinifera: IGPS [Battilana 2009]; indole-3-glycerol phosphate synthase [Battilana 2009]

Protein in Saccharolobus solfataricus P2: trpC (Q06121) [Schlee 2012, Zaccardi 2013]
Natural substrates and products in Saccharolobus solfataricus P2: 1-(2-carboxyphenylamino)-1-deoxy-D-ribulose 5-phosphate -> 1-C-(indol-3-yl)glycerol 3-phosphate + CO2 + H2O (the enzyme is involved in tryptophan biosynthesis) [Schlee 2012]
Substrates and products in Saccharolobus solfataricus P2: 1-(2-carboxyphenylamino)-1-deoxy-D-ribulose 5-phosphate -> 1-C-(indol-3-yl)glycerol 3-phosphate + CO2 + H2O (elucidation of the kinetic reaction mechanism, importance of flexible active loops for substrate binding and catalysis by the enzyme, product release is the rate-limiting step of the overall reaction) [Schlee 2012]; 1-(2-carboxyphenylamino)-1-deoxy-D-ribulose 5-phosphate -> 1-C-(indol-3-yl)glycerol 3-phosphate + CO2 + H2O (Lys53 acts as the general acid in the dehydration step of the reaction) [Zaccardi 2013]

Protein in Thermus thermophilus: tthHB8IM (P84126) [Bagautdinov 2011]
Natural substrates and products in Thermus thermophilus: 1-(2-carboxyphenylamino)-1-deoxy-D-ribulose 5-phosphate -> 1-C-(indol-3-yl)glycerol 3-phosphate + CO2 + H2O [Bagautdinov 2011]
Names used in Thermus thermophilus: IGPS [Bagautdinov 2011]; indole-3-glycerol phosphate synthase [Bagautdinov 2011]

Protein in Bipolaris maydis: studied in [Turgeon 1986]
Natural substrates and products in Bipolaris maydis: 1-(2-Carboxyphenylamino)-1-deoxy-D-ribulose-5-phosphate -> ? (enzyme is involved in tryptophan biosynthesis) [Turgeon 1986]
Substrates and products in Bipolaris maydis: 1-(2-Carboxyphenylamino)-1-deoxy-D-ribulose-5-phosphate -> 1-(3-Indolyl)glycerol-3-phosphate + CO2 + H2O [Turgeon 1986]

Protein in [Brevibacterium] flavum: possibly forms a bifunctional enzyme with phosphoribosylanthranilate isomerase, Ec4.1.1.48/Ec5.3.1.24 [Sugimoto 1977]
Natural substrates and products in [Brevibacterium] flavum: 1-(2-Carboxyphenylamino)-1-deoxy-D-ribulose-5-phosphate -> ? (enzyme is involved in tryptophan biosynthesis) [Sugimoto 1977]
Substrates and products in [Brevibacterium] flavum: 1-(2-Carboxyphenylamino)-1-deoxy-D-ribulose-5-phosphate -> 1-(3-Indolyl)glycerol-3-phosphate + CO2 + H2O [Sugimoto 1977]

Protein in Acinetobacter calcoaceticus: studied in [Twarog 1970]
Natural substrates and products in Acinetobacter calcoaceticus: 1-(2-Carboxyphenylamino)-1-deoxy-D-ribulose-5-phosphate -> ? (regulation of enzyme activity) [Twarog 1970]
Substrates and products in Acinetobacter calcoaceticus: 1-(2-Carboxyphenylamino)-1-deoxy-D-ribulose-5-phosphate -> 1-(3-Indolyl)glycerol-3-phosphate + CO2 + H2O [Twarog 1970]

Protein in Chromobacterium violaceum: studied in [Wegman 1968]
Substrates and products in Chromobacterium violaceum: 1-(2-Carboxyphenylamino)-1-deoxy-D-ribulose-5-phosphate -> 1-(3-Indolyl)glycerol-3-phosphate + CO2 + H2O [Wegman 1968]
Molecular weight in Chromobacterium violaceum: 22000 Da (gel filtration) [Wegman 1968]

Protein in Pseudomonas putida: studied in [Enatsu 1968]
Substrates and products in Pseudomonas putida: 1-(2-Carboxyphenylamino)-1-deoxy-D-ribulose-5-phosphate -> 1-(3-Indolyl)glycerol-3-phosphate + CO2 + H2O [Enatsu 1968]
Molecular weight in Pseudomonas putida: 32000 Da (gel filtration) [Enatsu 1968]

Protein in Vibrio harveyi: studied in [Bieger 1983]
Natural substrates and products in Vibrio harveyi: 1-(2-Carboxyphenylamino)-1-deoxy-D-ribulose-5-phosphate -> ? [Bieger 1983]
Substrates and products in Vibrio harveyi: 1-(2-Carboxyphenylamino)-1-deoxy-D-ribulose-5-phosphate -> 1-(3-Indolyl)glycerol-3-phosphate + CO2 + H2O [Bieger 1983]

Natural substrates and products in Bacillus subtilis T3: 1-(2-Carboxyphenylamino)-1-deoxy-D-ribulose-5-phosphate -> ? (enzyme is involved in tryptophan biosynthesis) [Hoch 1979]
Substrates and products in Bacillus subtilis T3: 1-(2-Carboxyphenylamino)-1-deoxy-D-ribulose-5-phosphate -> 1-(3-Indolyl)glycerol-3-phosphate + CO2 + H2O [Hoch 1979]

Protein in Escherichia coli W3110 / ATCC 27325: studied in [Hankins 1975]
Substrates and products in Escherichia coli W3110 / ATCC 27325: 1-(2-Carboxyphenylamino)-1-deoxy-D-ribulose-5-phosphate -> 1-(3-Indolyl)glycerol-3-phosphate + CO2 + H2O [Hankins 1975]

Natural substrates and products in Pectobacterium carotovorum ICPB EC153 / Citrobacter freundii NCTC 6021: 1-(2-Carboxyphenylamino)-1-deoxy-D-ribulose-5-phosphate -> ? [Largen 1975]
Substrates and products in Pectobacterium carotovorum ICPB EC153 / Citrobacter freundii NCTC 6021: 1-(2-Carboxyphenylamino)-1-deoxy-D-ribulose-5-phosphate -> 1-(3-Indolyl)glycerol-3-phosphate + CO2 + H2O [Largen 1975]

Protein in Staphylococcus aureus: wild-type strain 655 and mutant strains [Proctor 1973]
Substrates and products in Staphylococcus aureus: 1-(2-Carboxyphenylamino)-1-deoxy-D-ribulose-5-phosphate -> 1-(3-Indolyl)glycerol-3-phosphate + CO2 + H2O [Proctor 1973]

Protein in Thermus thermophilus HB8 / ATCC 27634 / DSM 579: tthHB8IM (P84126) [Bagautdinov 2011]
Natural substrates and products in Thermus thermophilus HB8 / ATCC 27634 / DSM 579: 1-(2-carboxyphenylamino)-1-deoxy-D-ribulose 5-phosphate -> 1-C-(indol-3-yl)glycerol 3-phosphate + CO2 + H2O [Bagautdinov 2011]

Substrates and products in Serratia marcescens HY: 1-(2-Carboxyphenylamino)-1-deoxy-D-ribulose-5-phosphate -> 1-(3-Indolyl)glycerol-3-phosphate + CO2 + H2O [Potts 1972]

Protein in Mycobacterium tuberculosis Rv3246c: studied in [Shen 2010]

Protein in Saccharolobus solfataricus DSM 1617: trpC (Q06121) [O'Rourke 2016]

References:
[Turgeon 1986] Turgeon, B.G.; MacRae, W.D.; Garber, R.C.; Fink, G.R.; Yoder, O.C. A cloned tryptophan-synthesis gene from the ascomycete Cochliobolus heterostrophus functions in Escherichia coli, yeast and Aspergillus nidulans (1986), Gene, 42, 79-88.
[Hoch 1979] Hoch, S.O. Isolation and characterization of two tryptophan biosynthetic enzymes, indoleglycerol phosphate synthase and phosphoribosyl anthranilate isomerase, from Bacillus subtilis (1979), J. Bacteriol., 139, 362-368.
[Miozzari 1978] Miozzari, G.; Niederberger, P.; Hutter, R. Tryptophan biosynthesis in Saccharomyces cerevisiae: control of the flux through the pathway (1978), J. Bacteriol., 134, 48-59.
[Sugimoto 1977] Sugimoto, S.i.; Shiio, I. Enzymes of the tryptophan synthetic pathway in Brevibacterium flavum (1977), J. Biochem., 81, 823-833.
[Reyers 1977] Reyers, G.R.; Rocha, V. Immunochemical comparison of phosphoribosylanthranilate isomerase-indoleglycerol phosphate synthetase among the enterobacteriaceae (1977), J. Bacteriol., 129, 1448-1456.
[Fantes 1976] Fantes, P.A.; Roberts, L.M.; Huetter, R. Free tryptophan pool and tryptophan biosynthetic enzymes in Saccharomyces cerevisiae (1976), Arch. Microbiol., 107, 207-214.
[Hankins 1975] Hankins, C.N.; Largen, M.; Mills, S.E. A rapid spectrophotofluorometric assay for indoleglycerol phosphate synthase (1975), Anal. Biochem., 69, 510-517.
[Largen 1975] Largen, M.; Belser, W.L. Tryptophan biosynthetic pathway in the Enterobacteriaceae: some physical properties of the enzymes (1975), J. Bacteriol., 121, 239-249.
[Proctor 1973] Proctor, A.R.; Kloos, W.E. Tryptophan biosynthetic enzymes of Staphylococcus aureus (1973), J. Bacteriol., 114, 169-177.
[Potts 1972] Potts, J.M.; Drapeau, G.R. Partial characterization of phosphoribosyl transferase, phosphoribosyl anthranilate isomerase, and indole glycerol phosphate synthase from Serratia marcescens (1972), J. Bacteriol., 111, 334-339.
[Hankins 1977] Hankins, C.N.; Mills, S.E. A dimer of a single polypeptide chain catalyzes the terminal four reactions of the L-tryptophan pathway in Euglena gracilis (1977), J. Biol. Chem., 252, 235-239.
[Hulett 1975] Hulett, F.M.; DeMoss, J.A. Subunit structure of anthranilate synthetase from Neurospora crassa (1975), J. Biol. Chem., 250, 6648-6652.
[Twarog 1970] Twarog, R.; Liggins, G.L. Enzymes of the tryptophan pathway in Acinetobacter calco-aceticus (1970), J. Bacteriol., 104, 254-263.
[McQuade III 1970] McQuade III, J.F.; Creighton, T.E. Purification and comparison of the N-(5'-phosphoribosyl)anthranilic acid isomerase/indole-3-glycerol phosphate synthetase of tryptophan biosynthesis from three species of Enterobacteriaceae (1970), Eur. J. Biochem., 16, 199-207.
[Wegman 1968] Wegman, J.; Crawford, I.P. Tryptophan synthetic pathway and its regulation in Chromobacterium violaceum (1968), J. Bacteriol., 95, 2325-2335.
[Enatsu 1968] Enatsu, T.; Crawford, I.P. Enzymes of the tryptophan synthetic pathway in Pseudomonas putida (1968), J. Bacteriol., 95, 107-112.
[Bieger 1983] Bieger, C.D.; Crawford, I.P. Tryptophan biosynthesis in the marine luminous bacterium Vibrio harveyi (1983), J. Bacteriol., 153, 884-894.
[Yang 2006] Yang, Y.; Zhang, M.; Zhang, H.; Lei, J.; Jin, R.; Xu, S.; Bao, J.; Zhang, L.; Wang, H. Purification and characterization of Mycobacterium tuberculosis indole-3-glycerol phosphate synthase (2006), Biochemistry, 71, S38-S43.
[Shen 2009] Shen, H.; Wang, F.; Zhang, Y.; Huang, Q.; Xu, S.; Hu, H.; Yue, J.; Wang, H. A novel inhibitor of indole-3-glycerol phosphate synthase with activity against multidrug-resistant Mycobacterium tuberculosis (2009), FEBS J., 276, 144-154.
[Battilana 2009] Battilana, J.; Costantini, L.; Emanuelli, F.; Sevini, F.; Segala, C.; Moser, S.; Velasco, R.; Versini, G.; Stella Grando, M. The 1-deoxy-D: -xylulose 5-phosphate synthase gene co-localizes with a major QTL affecting monoterpene content in grapevine (2009), Theor. Appl. Genet., 118, 653-669.
[Shen 2010] Shen, H.; Yang, E.; Wang, F.; Jin, R.; Xu, S.; Huang, Q.; Wang, H. Altered protein expression patterns of Mycobacterium tuberculosis induced by ATB107 (2010), J. Microbiol., 48, 337-346.
[Schlee 2012] Schlee, S.; Dietrich, S.; Kurcon, T.; Delaney, P.; Goodey, N.M.; Sterner, R. Kinetic mechanism of indole-3-glycerol phosphate synthase (2012), Biochemistry, 52, 132-142.
[Zaccardi 2013] Zaccardi, M.J.; Yezdimer, E.M.; Boehr, D.D. Functional identification of the general acid and base in the dehydration step of indole-3-glycerol phosphate synthase catalysis (2013), J. Biol. Chem., 288, 26350-26356.
[Bagautdinov 2011] Bagautdinov, B.; Yutani, K. Structure of indole-3-glycerol phosphate synthase from Thermus thermophilus HB8: implications for thermal stability (2011), Acta Crystallogr. Sect. D, 67, 1054-1064.
[O'Rourke 2016] O'Rourke, K.; Jelowicki, A.; Boehr, D. Controlling active site loop dynamics in the (beta/alpha)8 barrel enzyme indole-3-glycerol phosphate synthase (2016), Catalysts, 6, 129 .